7-cyano-7-deazaguanine biosynthesis in Paramagnetospirillum magneticum (strain ATCC 700264 / AMB-1) (Magnetospirillum magneticum)

Class: Purine metabolism

Member: 7-cyano-7-deazaguanine synthase, gene queC (amb4021), UniProt Q2W000, EC 6.3.4.20
  7-carboxy-7-carbaguanine + NH4(+) + 2 ATP => 7-cyano-7-carbaguanine + 2 AMP + 2 diphosphate + 2 H(+) [RHEA:27982]
  7-carboxy-7-carbaguanine + ATP + H(+) => 7-carboxyadenylyl-7-carbaguanine + diphosphate [RHEA:85175]
  7-carboxyadenylyl-7-carbaguanine + NH4(+) => 7-amido-7-carbaguanine + AMP + 2 H(+) [RHEA:85179]
  7-amido-7-carbaguanine + ATP => 7-iminomethyladenylyl-7-carbaguanine + diphosphate [RHEA:85183]
  7-iminomethyladenylyl-7-carbaguanine => 7-cyano-7-carbaguanine + AMP + H(+) [RHEA:85187]
  Cofactors: Zn(2+)
  Evidence for the pathway: by sequence model
